CDH22: pathway-derived functional interactions
Reactome functional interaction network. Organism: Homo sapiens.

- CDH22 is acted on by [catalysis, same complex, shared input] CTNNB1.
- CDH22 is functionally linked, without direction, to [same complex, shared input] ACTA1, ACTA2, ACTB, ACTBL2, ACTC1, ACTG1, ACTG2, CTNNA2.
- CDH22 is functionally linked, without direction, to [same complex] CTNNA1, CTNNA3, CTNNAL1.
- CDH22 is functionally linked, without direction, to [shared input] CDH1, CDH10, CDH11, CDH12, CDH13, CDH15, CDH16, CDH17, CDH18, CDH19, CDH20, CDH23, CDH24, CDH3, CDH4, CDH5, CDH6, CDH7, CDH8, CDH9, CDHR1, CDHR2, CELSR1, CELSR2, CELSR3, DCHS1, FAT1, FAT2, PCDH1, PCDH10, PCDH11X, PCDH11Y, PCDH12, PCDH15, PCDH20, PCDH7, PCDH8, PCDH9, PCDHA1, PCDHA10, PCDHA11, PCDHA12, PCDHA13, PCDHA2, PCDHA3, PCDHA4, PCDHA5, PCDHA6, PCDHA7, PCDHA8, PCDHA9, PCDHAC1, PCDHAC2, PCDHB1, PCDHB10, PCDHB11, PCDHB12, PCDHB13, PCDHB14, PCDHB15, PCDHB16, PCDHB2, PCDHB3, PCDHB4, PCDHB5, PCDHB6, PCDHB7, PCDHB8, PCDHGA1, PCDHGA10, PCDHGA11, PCDHGA12, PCDHGA2, PCDHGA3, PCDHGA5, PCDHGA6, PCDHGA7, PCDHGA8, PCDHGB1, PCDHGB2, PCDHGB4, PCDHGB6, PCDHGB7, PCDHGC3, PCDHGC4, PCDHGC5.